hsa-miR-598-5p
Mus musculus, miRTarBase

Content: experimentally tested microRNA to target interactions; genes are those of the organism named

Weak evidence from HITS-CLIP聽, PMID 24038734 (1):
Ankrd69
